NAA16 (Homo sapiens): relations recorded in Comparative Toxicogenomics Database
Pathway Commons computed the links between genes from records about chemicals. Many just mean that two genes share a chemical or a treatment in the cited papers.

NAA16 has its expression controlled by NOG [PMID 27188386].
NAA16 is affected by CGP 52608 [PMID 28238834]; Resveratrol [PMID 23557933]; acrylamide [PMID 32763439]; aflatoxin B1 [PMID 30157460]; amiodarone [PMID 19774075]; benzo[a]pyrene diol epoxide I [PMID 19150397, 26238291]; bisphenol A [PMID 31601247]; butanal [PMID 26079696]; cisplatin [PMID 27392435]; crocidolite asbestos [PMID 17331233]; dorsomorphin [PMID 27188386]; doxorubicin [PMID 29803840]; formaldehyde [PMID 20655997]; mercury dichloride [PMID 27188386]; methyl methanesulfonate [PMID 23649840]; pentanal [PMID 26079696]; ribonucleotide; thimerosal [PMID 27188386]; trichostatin A [PMID 26272509, 27188386]; valproic acid [PMID 29154799]; vorinostat [PMID 27188386].
NAA16 is in a complex with RORA.